Organism: Homo sapiens
Assembly: Heterotetramer

Components:
- PDGFA (Platelet-derived growth factor subunit A, UniProt P04085), 2 copies
- PDGFRA (Platelet-derived growth factor receptor alpha, UniProt P16234), 2 copies

Disease: Gastrointestinal stromal tumor (GIST) [MONDO:0011719]: the most common mesenchymal neoplasm of the gastrointestinal (GI) tract, typically presenting in adults over the age of 40 (mean age 63), and only rarely in children, in various regions of the GI tract, most commonly the stomach or small intestine but also less commonly in the esophagus, appendix, rectum and colon. GISTs can be asymptomatic or present with various non-specific signs, depending on the location and size of tumor, such as loss of appetite, anemia, weight loss, fatigue, abdominal discomfort or fullness, nausea, vomiting, as well as an abdominal mass, blood in stool, and intestinal obstruction.; Hypereosinophilic syndrome [EFO:1001467]: constitutes a rare and heterogeneous group of disorders, defined as persistent and marked blood eosinophilia and/or tissue eosinophilia associated with a wide range of clinical manifestations reflecting eosinophil-induced tissue/organ damage.
EC: 2.7.10.1
Reactome: R-HSA-389073, R-HSA-389079
PDB structures: 3mjk
Evidence: physical interaction evidence used in manual assertion (ECO:0000353); intact:EBI-15499399
References: PMID 15207811, PMID 11297552

Complex: PDGF receptor alpha - PDGF-AA complex
Complex Portal accession: CPX-2881
Also called: PDGFRA-PDGFA complex; PDGFRA-PDGFA heterotetramer; PDGFR alpha - PDGF-AA heterotetramer; PDGFR alpha - PDGF-AA complex; PDGF receptor alpha - PDGF-AA heterotetramer

Platelet-derived growth factor (PDGF) receptor alpha (PDGFRalpha) that is activated by its bound ligand, PDGF A-chain. PDGFRalpha is a tyrosine-protein kinase that acts as a cell-surface receptor for PDGFA, and its related B- and C-chains, PDGFB (P01127) and PDGFC (Q9NRA1). It autophosphorylates on multiple tyrosines upon ligand binding, initiating several signalling cascades and phosphorylation of downstream targets. Is a potent mitogen for cells of mesenchymal origin. Plays an essential role in the regulation of embryonic development, cell proliferation, survival and chemotaxis. Required for normal lung alveolar septum formation during embryogenesis, normal development of the gastrointestinal tract, normal development of Leydig cells and spermatogenesis. Required for normal oligodendrocyte development and normal myelination in the spinal cord and cerebellum. Plays an important role in wound healing.

Properties: Heterotetramer, consisting of a dimeric ligand, PDGF-AA (CPX-1874), and a receptor, PDGFRalpha, that dimerises upon ligand binding.

Gene Ontology: platelet-derived growth factor receptor-ligand complex (GO:1990270); peptidyl-tyrosine autophosphorylation (GO:0038083); platelet-derived growth factor alpha-receptor activity (GO:0005018); platelet-derived growth factor receptor binding (GO:0005161); platelet-derived growth factor receptor-alpha signaling pathway (GO:0035790); growth factor activity (GO:0008083)